# Cardiomyocytes
Organism: Homo sapiens
Source: PanglaoDB, cell type

Members (105):
- ACTA1, ACTC1, ACTN2, ADIPOQ, ADIPOR1, ADIPOR2, ADM, ADPRHL1, ALPK3, ANKRD1, AQP1, ART3, ASB2, ATP2A2, BDNF, BMP4, CASQ2, CCN2, CD36, CKB, CKM, CKMT2, CORO6, CPT1A, CSRP3, CTNNB1, CXCR4, DES, DMD, ENO3, FABP4, FGF2, FGF23, FHL2, FMOD, GATA4, GATA6, GJA5, GPIHBP1, HAMP, HAND1, HAND2, HEY2, HMGB2, HSPB7, IL11RA, JPH2, LOX, MB, MFN2
- MHRT, MITF, MTTP, MYBPC3, MYH6, MYH7, MYH7B, MYL2, MYL3, MYL4, MYL7, MYOM1, MYOM2, MYOZ2, NEXN, NKX2-5, NOTCH1, NPPA, NPPB, NPPC, OBSCN, P48772, PDE1A, PDE4D, PDLIM5, PLN, PNMT, PYGM, RBM20, RBM24, RRAD, RYR2, SGPL1, SLC5A1, SLN, SMPX, SORBS2, SOX18, SPEG, STC1, STRN, TBX20, TCAP, TNNC1, TNNI1, TNNI3, TNNT2, TPM1, TRDN, TRIM63
- TRPV1, TTN, TXLNB, VLDLR, ZFPM2